Thiosulfate Disproportionation (MetaCyc pathway class)

ModelSEED biochemistry holds 9 reactions in this class.

Broader classes: Sulfur Compound Metabolism; Inorganic Nutrient Metabolism; Generation of Precursor Metabolite and Energy; Degradation/Utilization/Assimilation

Pathways whose reactions all fall in this class (7):
- sulfite oxidation I (1 reactions)
- sulfite oxidation III (2 reactions)
- sulfur disproportionation I (anaerobic) (2 reactions)
- superpathway of sulfur metabolism (Desulfocapsa sulfoexigens) (6 reactions)
- thiosulfate disproportionation I (thiol-dependent) (1 reactions)
- thiosulfate disproportionation II (cytochrome) (2 reactions)
- thiosulfate disproportionation III (quinone) (1 reactions)